Reaction: ADP + (E)-3-Fluoro-phosphoenolpyruvate <-> ATP + 3-Fluoropyruvate (SABIO-RK)

Oryctolagus cuniculus: pyruvate kinase (EC 2.7.1.40).
  - ADP + (E)-3-Fluoro-phosphoenolpyruvate => 3-Fluoropyruvate + ATP; pH 7.4, 25 °C; concentration(ADP) 0.001 M, Vmax/Km((E)-3-Fluoro-phosphoenolpyruvate) 160 s^-1 g^-1, concentration((E)-3-Fluoro-phosphoenolpyruvate) 0 to 0.002 M, Km((E)-3-Fluoro-phosphoenolpyruvate) 7.3e-06 M, Vmax 1.167e-06 katal g^-1, concentration(Mn2+) 0.004 M
  - (E)-3-Fluoro-phosphoenolpyruvate + ADP => 3-Fluoropyruvate + ATP; pH 7.4, 25 °C; Vmax/Km((E)-3-Fluoro-phosphoenolpyruvate) 30 s^-1 g^-1, Vmax 9.167e-07 katal g^-1, concentration((E)-3-Fluoro-phosphoenolpyruvate) 0 to 0.002 M, Km((E)-3-Fluoro-phosphoenolpyruvate) 3.1e-05 M, concentration(Mg2+) 0.002 M, concentration(ADP) 0.001 M